An enzyme

## Reaction
  (1) 4-coumaroyl-CoA + feruloylacetyl-CoA + H2O = 2 CoA + demethoxycurcumin + CO2
  (2) 4-coumaroyl-CoA + (4-coumaroyl)acetyl-CoA + H2O = 2 CoA + bisdemethoxycurcumin + CO2

## Reactions in KEGG
  Feruloyl-diketide-CoA + p-Coumaroyl-CoA + H2O <=> Demethoxycurcumin + 2 CoA + CO2 (R08809)
  p-Coumaroyl-diketide-CoA + p-Coumaroyl-CoA + H2O <=> Bisdemethoxycurcumin + 2 CoA + CO2 (R08807)

## Substrates
  4-coumaroyl-CoA; feruloylacetyl-CoA; H2O; (4-coumaroyl)acetyl-CoA

## Products
  CoA; demethoxycurcumin; CO2; bisdemethoxycurcumin

## Pathways
  Stilbenoid, diarylheptanoid and gingerol biosynthesis (map00945)
  Biosynthesis of secondary metabolites (map01110)

Name of this enzyme: demethoxycurcumin synthase
EC 2.3.1.219
Class: Transferases > Acyltransferases > Transferring groups other than aminoacyl groups
Systematic name: 4-coumaroyl-CoA:feruloylacetyl-CoA feruloyltransferase (demethoxycurcumin-forming)
Also called: CURS3

## Comment
  A polyketide synthase from the plant Curcuma longa (turmeric). Three isoforms exist, CURS1, CURS2 and CURS3. While CURS1 and CURS2 prefer feruloyl-CoA as a starter substrate (cf. EC 2.3.1.217, curcumin synthase), CURS3 can accept 4-coumaroyl-CoA equally well [1].

## Orthologs
  curcumin/demethoxycurcumin synthase (CURS3, K17211)

## History
  EC 2.3.1.219 created 2013

## References
  Katsuyama Y et al. Identification and characterization of multiple curcumin synthases from the herb Curcuma longa. FEBS Lett 583:2799-803 (2009) PMID:19622354
